Proc
Organism: Mus musculus
Protein name: Vitamin K-dependent protein C

Receptors in cell-cell communication lists:
- Procr (Endothelial protein C receptor): listed by Baccin 2020, Cain 2020, CellTalkDB, LIANA mouse consensus, NicheNet v1, Skelly 2018, Yuzwa 2016; secreted ligand; curators' verdict: not expressed; PMID 25049281, 7929370, 11099506, 10681521
- Thbd (Thrombomodulin): listed by Baccin 2020, Cain 2020, LIANA mouse consensus, NicheNet v1, Skelly 2018; predicted; secreted ligand; curators' verdict: not expressed; PMID 11106601, 12588872
- Itgam (Integrin alpha-M): listed by Cain 2020, LIANA mouse consensus, Skelly 2018
- Itgb2 (Integrin beta-2): listed by Cain 2020, Skelly 2018
- F2r (Proteinase-activated receptor 1): listed by NicheNet v1; predicted
- Kit (Mast/stem cell growth factor receptor Kit): listed by NicheNet v1; predicted
- Procr+F2r: listed by CellChatDB v2; PROCR signalling; secreted signaling; PMID 29217770
- Procr+Hsp90aa1: listed by CellChatDB v2; PROCR signalling; secreted signaling; PMID 35320720
- Tek (Angiopoietin-1 receptor): listed by LIANA mouse consensus